Organism: Streptococcus agalactiae serotype V (strain ATCC BAA-611 / 2603 V/R)

Member: Probable tRNA sulfurtransferase, gene thiI (SAG1372), UniProt Q8DYV1, EC 2.8.1.4
  [ThiI sulfur-carrier protein]-S-sulfanyl-L-cysteine + a uridine in tRNA + 2 reduced [2Fe-2S]-[ferredoxin] + ATP + H(+) = [ThiI sulfur-carrier protein]-L-cysteine + a 4-thiouridine in tRNA + 2 oxidized [2Fe-2S]-[ferredoxin] + AMP + diphosphate [RHEA:24176]
  [ThiS sulfur-carrier protein]-C-terminal Gly-Gly-AMP + S-sulfanyl-L-cysteinyl-[cysteine desulfurase] + AH2 = [ThiS sulfur-carrier protein]-C-terminal-Gly-aminoethanethioate + L-cysteinyl-[cysteine desulfurase] + A + AMP + 2 H(+) [RHEA:43340]
  Location: Cytoplasm
  Evidence for the pathway: by sequence model

Sub-pathway: 4-methyl-5-(2-phosphoethyl)-thiazole from 5-(2-hydroxyethyl)-4-methylthiazole
Step 1 of 1: Hydroxyethylthiazole kinase, gene thiM (SAG0841), UniProt Q8E093, EC 2.7.1.50
  5-(2-hydroxyethyl)-4-methylthiazole + ATP = 4-methyl-5-(2-phosphooxyethyl)-thiazole + ADP + H(+) [RHEA:24212]
  Cofactors: Mg(2+)
  Function: Catalyzes the phosphorylation of the hydroxyl group of 4-methyl-5-beta-hydroxyethylthiazole (THZ).
  Evidence for the pathway: by sequence model

Sub-pathway: thiamine phosphate from 4-amino-2-methyl-5-diphosphomethylpyrimidine and 4-methyl-5-(2-phosphoethyl)-thiazole
Step 1 of 1: Thiamine-phosphate synthase, gene thiE (SAG0842), UniProt Q8E092, EC 2.5.1.3
  2-[(2R,5Z)-2-carboxy-4-methylthiazol-5(2H)-ylidene]ethyl phosphate + 4-amino-2-methyl-5-(diphosphooxymethyl)pyrimidine + 2 H(+) = thiamine phosphate + CO2 + diphosphate [RHEA:47844]
  2-(2-carboxy-4-methylthiazol-5-yl)ethyl phosphate + 4-amino-2-methyl-5-(diphosphooxymethyl)pyrimidine + 2 H(+) = thiamine phosphate + CO2 + diphosphate [RHEA:47848]
  4-methyl-5-(2-phosphooxyethyl)-thiazole + 4-amino-2-methyl-5-(diphosphooxymethyl)pyrimidine + H(+) = thiamine phosphate + diphosphate [RHEA:22328]
  Cofactors: Mg(2+)
  Evidence for the pathway: by sequence model

Pathway: thiamine diphosphate biosynthesis (cofactor biosynthesis) in Streptococcus agalactiae serotype V (strain ATCC BAA-611 / 2603 V/R).
